Relations of Homo sapiens GALNT12 in HumanCyc, through Pathway Commons
The pairs below are inferred automatically from reactions and complexes. Any citations are for those, not for the pair itself.

GALNT12 catalyses a step that follows the step catalysed by CDC14A; CDC14B; CDC14C; CDKN3; CHP1; CTDNEP1; CTDP1; CTDSP1; CTDSP2; DUSP1; DUSP10; DUSP12; DUSP13A; DUSP13B; DUSP14; DUSP15; DUSP16; DUSP18; DUSP19; DUSP2; DUSP21; DUSP22; DUSP23; DUSP26; DUSP28.
GALNT12 catalyses a step that follows the step catalysed by DUSP29; DUSP3; DUSP4; DUSP5; DUSP6; DUSP7; DUSP8; DUSP9; EPM2A; GALE [PMID 15175331]; ILKAP; OGA [PMID 11788610]; PHLPP1; PHLPP2; PPEF1; PPEF2; PPM1A; PPM1B; PPM1D; PPM1E; PPM1F; PPM1G; PPM1H; PPM1J; PPM1K.
GALNT12 catalyses a step that follows the step catalysed by PPM1L; PPM1M; PPM1N; PPP1CA; PPP1CC; PPP1R10; PPP1R1C; PPP1R2C; PPP1R2P1; PPP1R3B; PPP1R3C; PPP1R3D; PPP1R7; PPP2CA; PPP2R1A; PPP2R5C; PPP3CA; PPP3CB; PPP3CC; PPP3R2; PPP4C; PPP4R1L; PPP4R2; PPP5C; PPP6C.
GALNT12 catalyses a step that follows the step catalysed by PPTC7; PTEN [PMID 9256433]; PTPMT1; SSH1; SSH2; SSH3; SSU72; UBLCP1; UGT2A1.
GALNT12 catalyses a step that precedes the step catalysed by NME1 [PMID 9924799]; NME2 [PMID 9924799]; NME2P1; NME3; NME4 [PMID 9098850]; NME5; NME6; NME7; RRM1 [PMID 16376858]; RRM2 [PMID 16376858]; RRM2B.
GALNT12 controls consumption of UDP-N-acetyl-alpha-D-galactosamine(2-).
GALNT12 controls production of UDP(3-) [PMID 9295285, 9394011, 9765313, 10767557, 12417297, 12507512 and 3 more].